MNXR165283: reaction in the MetaNetX namespace

Reaction: alpha-cembratriene-ol + NAD(P)H + O2 = NAD(P) + cembra-2,7,11-triene-4,6-diol + H2O
Not balanced or not checked.
EC numbers: 1.14.13

The same reaction in each source database:
- MetaCyc RXN18C3-22: alpha-cembratriene-ol + dioxygen + NAD(P)H + H+ => alpha-cembratriene-4,6-diol + H2O + NAD(P)+
